Relations of Homo sapiens UBL5 in Comparative Toxicogenomics Database, through Pathway Commons
This database curates links between chemicals and genes. Its gene-to-gene pairs are inferred by rule, often only because both genes are linked to the same chemical, so the cited papers may not show a direct effect.

UBL5 has its state changed by AQP7 [PMID 11972053, 32406909]; AQP9 [PMID 11972053, 19341753, 32406909]; AS3MT [PMID 28537708, 32406909]; CTSL [PMID 23968587, 32406909]; GSTO1 [PMID 16930657, 32406909]; PNP [PMID 12928150, 19248796, 32406909]; SLCO1B1 [PMID 16479312, 32406909].
UBL5 is affected by 17beta-estradiol [PMID 23019147]; 17beta-hydroxy-17-methylestra-4,9,11-trien-3-one [PMID 17010196]; 2-methylcholine [PMID 21179406]; CD437 [PMID 12958071]; Lactic Acid [PMID 30851411]; all-trans-retinoic acid [PMID 17218384, 33167477]; arsenite(3-) [PMID 32406909]; bisphenol A [PMID 30903817]; cobalt dichloride [PMID 19376846]; dicrotophos [PMID 28302478]; diuron [PMID 35967413]; doxorubicin [PMID 29803840]; ivermectin [PMID 32959892]; sodium arsenite [PMID 28595984, 34032870]; tert-butyl hydroperoxide [PMID 15336504].
UBL5 is in a complex with G3BP1.